Reaction: N-benzoylglycine + thioglycolate = Benzoyl-Gly-thioglycolate + H2O
Not balanced or not checked.

The same reaction in each source database:
- SABIO-RK: H2O + Benzoyl-Gly-thioglycolate = Hippurate + Thioglycolate

Names: serine-type D-Ala-D-Ala carboxypeptidase
EC numbers: 3.4.16.4 (serine-type D-Ala-D-Ala carboxypeptidase)
Source identifiers: SABIO-RK 13437
MetaNetX MNXR141599
